A KEGG ortholog group

[Functional classification]
- KEGG Orthology (KO) > Brite Hierarchies > Protein families: genetic information processing > Transcription factors
- Transcription factors > Eukaryotic type > Helix-turn-helix > Homeo domain Paired-related

This ortholog is leucine-twenty homeobox.
KEGG ortholog K24899
Symbol: LEUTX

[Genes in model organisms]
- Homo sapiens (human): LEUTX

[References]
- Jouhilahti EM et al. The human PRD-like homeobox gene LEUTX has a central role in embryo genome activation. Development 143:3459-3469 (2016) PMID:27578796
